# GNLY
Organism: Homo sapiens
Identifier: P22749
Protein name: Granulysin

Regulation collected from pathway and interaction resources:
- Signalling regulators without a cited paper, each activates GNLY: IL2 [Wang]
- FOSB+JUN complex induces transcription of GNLY [ExTRI, NTNU.Curated; PMID 11722647, 12460196, 15606802]
- FOSB+JUNB complex induces transcription of GNLY [ExTRI, NTNU.Curated; PMID 11722647, 12460196, 15606802]
- FOSB+JUND complex induces transcription of GNLY [ExTRI, NTNU.Curated; PMID 11722647, 12460196, 15606802]
- FOSL1+JUN complex induces transcription of GNLY [ExTRI, NTNU.Curated; PMID 11722647, 12460196, 15606802]
- FOSL1+JUNB complex induces transcription of GNLY [ExTRI, NTNU.Curated; PMID 11722647, 12460196, 15606802]
- FOSL1+JUND complex induces transcription of GNLY [ExTRI, NTNU.Curated; PMID 11722647, 12460196, 15606802]
- FOSL2+JUN complex induces transcription of GNLY [ExTRI, NTNU.Curated; PMID 11722647, 12460196, 15606802]
- FOSL2+JUNB complex induces transcription of GNLY [ExTRI, NTNU.Curated; PMID 11722647, 12460196, 15606802]
- FOSL2+JUND complex induces transcription of GNLY [ExTRI, NTNU.Curated; PMID 11722647, 12460196, 15606802]
- FOS+JUN complex induces transcription of GNLY [ExTRI, NTNU.Curated; PMID 11722647, 12460196, 15606802]
- FOS+JUNB complex induces transcription of GNLY [ExTRI, NTNU.Curated; PMID 11722647, 12460196, 15606802]
- FOS+JUND complex induces transcription of GNLY [ExTRI, NTNU.Curated; PMID 11722647, 12460196, 15606802]
- JUN complex induces transcription of GNLY [ExTRI, NTNU.Curated; PMID 11722647, 12460196, 15606802]
- JUNB complex induces transcription of GNLY [ExTRI, NTNU.Curated; PMID 11722647, 12460196, 15606802]
- JUNB+JUND complex induces transcription of GNLY [ExTRI, NTNU.Curated; PMID 11722647, 12460196, 15606802]
- JUND complex induces transcription of GNLY [ExTRI, NTNU.Curated; PMID 11722647, 12460196, 15606802]
- JUN+JUNB complex induces transcription of GNLY [ExTRI, NTNU.Curated; PMID 11722647, 12460196, 15606802]
- JUN+JUND complex induces transcription of GNLY [ExTRI, NTNU.Curated; PMID 11722647, 12460196, 15606802]
- CEBPB (CCAAT/enhancer-binding protein beta) induces transcription of GNLY [ExTRI, GEREDB, TRRUST, DoRothEA confidence D; PMID 12460196, 15606802]
- AR (Androgen receptor) regulates transcription of GNLY [HTRIdb; PMID 20610535]
- FOXP3 (Forkhead box protein P3) regulates transcription of GNLY [HTRIdb; PMID 20554955]
- JUN (Transcription factor Jun) induces transcription of GNLY [HOCOMOCO, NTNU.Curated, RegNetwork, TRED, DoRothEA confidence C; PMID 11722647]
- MYC (Myc proto-oncogene protein) regulates transcription of GNLY [HTRIdb; PMID 18414489]

Intercellular roles and location: ecm, extracellular, intracellular, secreted